Organism: Escherichia coli O139:H28 (strain E24377A / ETEC)

Sub-pathway: UDP-4-deoxy-4-formamido-beta-L-arabinose from UDP-alpha-D-glucuronate
Step 1 of 3: Bifunctional polymyxin resistance protein ArnA, gene arnA (EcE24377A_2550), UniProt A7ZP73, EC 2.1.2.13, 1.1.1.305
  UDP-alpha-D-glucuronate + NAD(+) = UDP-beta-L-threo-pentopyranos-4-ulose + CO2 + NADH [RHEA:24702]
  UDP-4-amino-4-deoxy-beta-L-arabinose + (6R)-10-formyltetrahydrofolate = UDP-4-deoxy-4-formamido-beta-L-arabinose + (6S)-5,6,7,8-tetrahydrofolate + H(+) [RHEA:24706]
  Function: Bifunctional enzyme that catalyzes the oxidative decarboxylation of UDP-glucuronic acid (UDP-GlcUA) to UDP-4-keto-arabinose (UDP-Ara4O) and the addition of a formyl group to UDP-4-amino-4-deoxy-L-arabinose (UDP-L-Ara4N) to form UDP-L-4-formamido-arabinose (UDP-L-Ara4FN). The modified arabinose is attached to lipid A and is required for resistance to polymyxin and cationic antimicrobial peptides.
  Evidence for the pathway: by sequence model
Step 2 of 3: UDP-4-amino-4-deoxy-L-arabinose--oxoglutarate aminotransferase, gene arnB (EcE24377A_2548), UniProt A7ZP71, EC 2.6.1.87
  UDP-4-amino-4-deoxy-beta-L-arabinose + 2-oxoglutarate = UDP-beta-L-threo-pentopyranos-4-ulose + L-glutamate [RHEA:24710]
  Cofactors: pyridoxal 5'-phosphate
  Function: Catalyzes the conversion of UDP-4-keto-arabinose (UDP-Ara4O) to UDP-4-amino-4-deoxy-L-arabinose (UDP-L-Ara4N). The modified arabinose is attached to lipid A and is required for resistance to polymyxin and cationic antimicrobial peptides.
  Evidence for the pathway: by sequence model
Step 3 of 3: Bifunctional polymyxin resistance protein ArnA, gene arnA (EcE24377A_2550), UniProt A7ZP73, EC 2.1.2.13, 1.1.1.305
  UDP-alpha-D-glucuronate + NAD(+) = UDP-beta-L-threo-pentopyranos-4-ulose + CO2 + NADH [RHEA:24702]
  UDP-4-amino-4-deoxy-beta-L-arabinose + (6R)-10-formyltetrahydrofolate = UDP-4-deoxy-4-formamido-beta-L-arabinose + (6S)-5,6,7,8-tetrahydrofolate + H(+) [RHEA:24706]
  Evidence for the pathway: by sequence model

Pathway: UDP-4-deoxy-4-formamido-beta-L-arabinose biosynthesis (nucleotide-sugar biosynthesis) in Escherichia coli O139:H28 (strain E24377A / ETEC).
